Enzyme: linear primary-alkylsulfatase
EC 3.1.6.21
Class: Hydrolases > Acting on ester bonds > Sulfuric-ester hydrolases
Systematic name: primary alkyl sulfate ester sulfohydrolase
Also called: sdsA1 (gene name); yjcS (gene name); type III linear primary-alkylsulfatase

Reaction:
  a primary alkyl sulfate ester + H2O = an alcohol + sulfate

Reactions in KEGG:
  Alkyl sulfate + H2O <=> Alcohol + Sulfate (R12797)

Substrates:
  primary alkyl sulfate ester; H2O

Products:
  alcohol; sulfate

Comment:
  Sulfatase enzymes are classified as type I, in which the key catalytic residue is 3-oxo-L-alanine, type II, which are non-heme iron-dependent dioxygenases, or type III, whose catalytic domain adopts a metallo-beta-lactamase fold and binds two zinc ions as cofactors. This enzyme belongs to the type III sulfatase family. It is active against linear primary-alkyl sulfate esters, such as dodecyl sulfate, decyl sulfate, octyl sulfate, and hexyl sulfate. The enzyme from Pseudomonas aeruginosa is secreted out of the cell. The catalytic mechanism begins with activation of a water molecule by the binuclear Zn2+ cluster, resulting in a nucleophilic attack on the carbon atom. cf. EC 3.1.6.22, branched primary-alkylsulfatase, and EC 3.1.6.19, (R)-specific secondary-alkylsulfatase (type III).

Orthologs:
  linear primary-alkylsulfatase (sdsA1, K25227): E. coli yjcS

History:
  EC 3.1.6.21 created 2021

References:
  Hagelueken G et al. The crystal structure of SdsA1, an alkylsulfatase from Pseudomonas aeruginosa, defines a third class of sulfatases. Proc Natl Acad Sci U S A 103:7631-6 (2006) PMID:16684886
  Long M et al. Heterologous expression and characterization of a recombinant thermostable alkylsulfatase (sdsAP). Extremophiles 15:293-301 (2011) PMID:21318560
  Liang Y et al. Structural and functional analysis show that the Escherichia coli uncharacterized protein YjcS is likely an alkylsulfatase. Protein Sci 23:1442-50 (2014) PMID:25066955
  Sun L et al. Crystal structure of thermostable alkylsulfatase SdsAP from Pseudomonas sp. S9. Biosci Rep 37:BSR20170001 (2017) PMID:28442601
